Ortholog: protein arginine kinase activator
KEGG ortholog K19411
Symbol: mcsA

Functional classification
KEGG Orthology (KO) > Not Included in Pathway or Brite > Unclassified: genetic information processing > Protein processing

Genes in model organisms
Bacillus subtilis subsp. subtilis 168: mcsA

Cross-references
COG: COG3880

References
Hahn J et al. McsA and B mediate the delocalization of competence proteins from the cell poles of Bacillus subtilis. Mol Microbiol 72:202-15 (2009) doi:10.1111/j.1365-2958.2009.06636.x
